Regulon: SCO6029 regulon
Species: Streptomyces coelicolor A3(2)
Database: Abasy Atlas

Activated targets (13):
- sigF (SCO4035), RNA polymerase sigma factor: weak evidence
- SCO5318, polyketide beta-ketoacyl synthase alpha: weak evidence
- SCO0323: weak evidence
- SCO3886: weak evidence
- SCO5315, polyketide cyclase: weak evidence
- SCO5314, whiE protein VII: weak evidence
- SCO5317, polyketide beta-ketoacyl synthase beta: weak evidence
- SCO5316, acyl carrier protein: weak evidence
- SCO5319, whiE protein II: weak evidence
- SCO5320, whiE protein I: weak evidence
- SCO0673: weak evidence
- ftsZ (SCO2082): weak evidence
- SCO5321, polyketide hydroxylase: weak evidence

Repressed targets (3):
- SCO5819, sporulation transcription factor, WhiH: weak evidence
- SCO5249: weak evidence
- SCO6029, two-component regulator: weak evidence
